Pathway figure: Reactive oxygen species (ROS) maintenance by redox homeostasis
Paper: Metabolic Reprogramming in Glioma. Marie Strickland, et al. Front Cell Dev Biol. 2017;5:43. PMC5405080, Figure 11
Candidate Homo sapiens genes, from OCR of the figure and alias matching: ATM, TIGAR, FAS

Caption: (A) Reactive oxygen species (ROS) maintenance by redox homeostasis. Oxidative phosphorylation and endoplasmic reticulum (ER) activity both result in the formation of ROS (Salazar-Ramiro et al., ). These ROS can be neutralized by antioxidants, under the transcriptional control of Nrf2, the master regulator of ROS homeostasis (Cardaci and Ciriolo, ). Additionally, proton leak in the mitochondria also helps to neutralize ROS through a self-regulating system (Brookes, ). Another system to regulate ROS levels, acts through the glutathione (GSH) system which neutralizes ROS upon conversion into glutathione disulphide (GSSG) (Levine and Puzio-Kuter, ). Within cells, GSH levels are maintained by production of NADPH from the PPP and Kreb's cycle which maintain GSH reductase activity (Levine and Puzio-Kuter, ). (B) ROS cycle of AMPK activation and resolution. Increased ROS levels result in oxidative DNA damage and the activation of the DNA damage response pathway by ataxia-telangiectasia mutated (ATM) recognition (Alexander and Walker, ). This stimulates LKB1 activity, and increased phosphorylation and stimulation of AMPK. As a result AMPK inhibits NADPH consuming pathways such as FAS and activates catabolic NADPH-producing pathways such as FAO, which acts through the GSH/GSSG antioxidant system to neutralize ROS and restrain further oxidative damage (Jeon et al., ). (C) Oncogenic factors contributing to ROS production. Two common mutations in secondary gliomas include the mutation of isocitrate dehydrogenase (IDH) and p53 pathways (Cuperlovic-Culf et al., ). Through their downstream activities, i.e., IDH reducing isocitrate into α-KG and p53-mediated transcription of TIGAR, these proteins aid in maintaining NADPH levels and subsequent ROS neutralization (Wanka et al., ; Klink et al., ). However, upon mutation these pathways are inhibited resulting in a loss of NADPH, increased ROS and a higher rate of oxidative damage within glioma cells.
